MNXR109181: R04874

Reaction: 3-(imidazol-5-yl)pyruvate (MNXM1103) + H(+) (MNXM1) = CO2 (MNXM13) + imidazole-4-acetaldehyde (MNXM1745)
Mass and charge balanced.
Compounds:
- 3-(imidazol-5-yl)pyruvate (MNXM1103; chebi:58133), C6H5N2O3, charge -1, SMILES O=C([O-])C(=O)CC1=CN=CN1
- H(+) (MNXM1; mnx:PROTON), H, charge 1, SMILES [H+]
- CO2 (MNXM13; chebi:16526), CO2, charge 0, SMILES O=C=O
- imidazole-4-acetaldehyde (MNXM1745; chebi:27398), C5H6N2O, charge 0, SMILES O=CCC1=CNC=N1

The same reaction in each source database:
- KEGG R04874: Imidazol-5-yl-pyruvate <=> Imidazole-4-acetaldehyde + CO2
- ModelSEED rxn03328 (R04874): H+ + Imidazole pyruvate = CO2 + Imidazole acetaldehyde
